# 4-(1-Methyl-2-pyrrolidinyl)-3-oxobutanoate <=> Hygrine + CO2
KEGG reaction R06732

Equation:
4-(1-Methyl-2-pyrrolidinyl)-3-oxobutanoate <=> Hygrine + CO2

Compounds:
CO2 (C00011, CO2)
Hygrine (C06179, C8H15NO)
4-(1-Methyl-2-pyrrolidinyl)-3-oxobutanoate (C22421, C9H15NO3)

Pathways:
Tropane, piperidine and pyridine alkaloid biosynthesis (map00960)
Metabolic pathways (map01100)
Biosynthesis of secondary metabolites (map01110)

Comment:
spontaneous decarboxylation

References:
Bedewitz MA et al. Tropinone synthesis via an atypical polyketide synthase and P450-mediated cyclization. Nat Commun 9:5281 (2018) PMID:30538251
